HX (cpd11844) in ModelSEED biochemistry

Formed in:
- GSH + RX <=> HX + R-S-Glutathione (rxn06401, EC 2.5.1.18)
- H2O + Haloacetate <=> Glycolate + HX (rxn14067)
- H2O + (R)-2-Haloacid <=> HX + (S)-2-Hydroxyacid (rxn14116)
- H2O + (S)-2-Haloacid <=> HX + (S)-2-Hydroxyacid (rxn14168)
- H2O + 1-Haloalkane <=> 1-Alcohol + HX (rxn14204)
- H2O + (S)-2-Haloacid <=> HX + (R)-2-Hydroxyacid (rxn14230)
- H2O + (R)-2-Haloacid <=> HX + (R)-2-Hydroxyacid (rxn14240)